Compound: Linopirdine
KEGG compound C13780

Properties
- Formula: C26H21N3O
- Exact mass: 391.1685
- Mol weight: 391.46

Comment
- Same as: D04741

Cross-references
- CAS: 105431-72-9
- PubChem: 854025
- ChEBI: 34823
- PDB-CCD: FCC[PDBj]
- J-GLOBAL: J399.573I
